Organism: Homo sapiens
Source: miRTarBase
Content: experimentally tested microRNA to target interactions; genes are those of the organism named

Weak evidence from HITS-CLIP, PMID 19536157 (6):
HOPX, KCNRG, NLN, PURA, TRAT1, TUBD1

Weak evidence from HITS-CLIP, PMID 22927820 (1):
ACOT9

Weak evidence from HITS-CLIP, PMID 23313552 (6):
SFMBT2, TM4SF1, HNRNPA1, HNRNPA1L2, SLC43A3, SLC26A2

Weak evidence from HITS-CLIP, PMID 23824327 (69):
PYCR3, ZNF106, KAT7, SLC16A5, MTMR10, STRN3, ZNF786, FBXL2, POGLUT3, MASTL, MSX2, ABCA6, LNPK, GDPGP1, PSMB2, KBTBD6, AK1, TRUB2, YIPF4, GUF1, DPY19L3, ELK1, SGO1, MOCOS, MED28,
OPTN, ZYG11B, GPR107, ZNF845, ZNF429, BDP1, SLC35E1, BMERB1, TCF15, CRISPLD2, KDELR1, VPS53, TDRD1, ICOSLG, ZSCAN23, ADCY2, DEPTOR, PIGG, GRIK3, KIAA0930, BRMS1L, FADS6, SLC35B4, FAXC, CCDC142,
CPE, PXMP4, ZNF554, HLA-E, AKAIN1, LMLN, TMEM250, ALG14, COL9A1, NIFK, ZNF74, CLEC17A, JPH2, SLC60A2, PGBD5, TRPM7, GARIN1A, HOXA9, SEPTIN3

Weak evidence from HITS-CLIP, PMID 24906430 (5):
- ABL2 (ABL proto-oncogene 2, non-receptor tyrosine kinase)
- HEBP2 (heme binding protein 2)
- IDS (iduronate 2-sulfatase)
- POM121L7P (POM121 transmembrane nucleoporin like 7 pseudogene)
- RHBDL2 (rhomboid like 2)

Weak evidence from HITS-CLIP, PMID 27418678 (10):
PIAS2, DENND4C, HSPA4L, DARS1, ZFP14, TEX22, PRKAR2A, NUP205, ZNF417, CKAP2L

Weak evidence from HITS-CLIP, PMID 28735896 (1):
- TULP4 (TUB like protein 4)

Weak evidence from PAR-CLIP, PMID 20371350 (3):
- SLC29A1 (solute carrier family 29 member 1 (Augustine blood group))
- TMEM120B (transmembrane protein 120B)
- POLQ (DNA polymerase theta)

Weak evidence from PAR-CLIP, PMID 21572407 (3):
- ERC1 (ELKS/RAB6-interacting/CAST family member 1)
- ZBTB8A (zinc finger and BTB domain containing 8A)
- ZC3H12C (zinc finger CCCH-type containing 12C)

Weak evidence from PAR-CLIP, PMID 22012620 (9):
MAPK14, MRPL30, GPR26, NAA50, KLF12, NFIB, CMTM6, C2orf15, IRF2BP2

Weak evidence from PAR-CLIP, PMID 22100165 (1):
RPP14

Weak evidence from PAR-CLIP, PMID 23446348 (2):
MAPK1 RFT1

Weak evidence from PAR-CLIP, PMID 23592263 (7):
- SLC38A1 (solute carrier family 38 member 1)
- COASY (Coenzyme A synthase)
- LATS2 (large tumor suppressor kinase 2)
- POLM (DNA polymerase mu)
- AP4E1 (adaptor related protein complex 4 subunit epsilon 1)
- LDB1 (LIM domain binding 1)
- TSR1 (TSR1 ribosome maturation factor)

Weak evidence from PAR-CLIP, PMID 26701625 (4):
TPPP, UGCG, MAP4, FOSL1

Weak evidence from PAR-CLIP, PMID 27292025 (18):
- LRP10 (LDL receptor related protein 10)
- RAB5C (RAB5C, member RAS oncogene family)
- DCAF16 (DDB1 and CUL4 associated factor 16)
- REL (REL proto-oncogene, NF-kB subunit)
- SPTLC2 (serine palmitoyltransferase long chain base subunit 2)
- ECE1 (endothelin converting enzyme 1)
- ORAI2 (ORAI calcium release-activated calcium modulator 2)
- TFDP2 (transcription factor Dp-2)
- GPSM2 (G protein signaling modulator 2)
- KLHL7 (kelch like family member 7)
- ZNF34 (zinc finger protein 34)
- SMYD4 (SET and MYND domain containing 4)
- ACER2 (alkaline ceramidase 2)
- MAPKAPK5 (MAPK activated protein kinase 5)
- RACGAP1 (Rac GTPase activating protein 1)
- ZNF320 (zinc finger protein 320)
- DBT (dihydrolipoamide branched chain transacylase E2)
- PGCKA1 (PDCD10 and GCKIII kinases associated 1)

microRNA: hsa-miR-6773-3p
